probable major facilitator superfamily (MFS) transporter probable MFS transporter (PA2500); also called cynX

Organism: Pseudomonas aeruginosa PAO1
Location: Cytoplasmic Membrane
General function: transmembrane transport